# Steroid hormone biosynthesis (part 2 of 2)
KEGG reference pathway map00140

Further reactions
* 17alpha,20alpha-Dihydroxycholesterol => 4-Methylpentanal + 17alpha-Hydroxypregnenolone. Reaction R04676: 17alpha,20alpha-Dihydroxycholesterol + 2 Oxygen + 4 H+ + 4 Reduced adrenal ferredoxin <=> 17alpha-Hydroxypregnenolone + 4-Methylpentanal + 3 H2O + 4 Oxidized adrenal ferredoxin [EC 1.14.15.6]. Catalysed by cholesterol monooxygenase (side-chain-cleaving) (CYP11A, K00498). Genes: human CYP11A1.
* Progesterone => 20alpha-Hydroxy-4-pregnen-3-one. Reaction R02207: 20alpha-Hydroxy-4-pregnen-3-one + NAD+ <=> Progesterone + NADH + H+ [EC 1.1.1.149]. Catalysed by 20alpha/3alpha-hydroxysteroid dehydrogenase / dihydrodiol dehydrogenase (AKR1C1, K00212); 20alpha-hydroxysteroid dehydrogenase (K05295). Genes: human AKR1C1.
* Progesterone => 5alpha-Pregnane-3,20-dione. Reaction R02208: 5alpha-Pregnane-3,20-dione + NADP+ <=> Progesterone + NADPH + H+ [EC 1.3.1.22]. Catalysed by 3-oxo-5-alpha-steroid 4-dehydrogenase 1 (SRD5A1, K12343); 3-oxo-5-alpha-steroid 4-dehydrogenase 2 (SRD5A2, K12344); 3-oxo-5-alpha-steroid 4-dehydrogenase 3 / polyprenol reductase (SRD5A3, K12345). Genes: human SRD5A1, SRD5A2, SRD5A3; budding yeast DFG10; Arabidopsis AT1G72590, AT2G16530.
* 5alpha-Pregnane-3,20-dione => Allopregnanolone. Reaction R08957: 5alpha-Pregnane-3,20-dione + NADPH + H+ <=> Allopregnanolone + NADP+ [EC 1.1.1.213]. Catalysed by 3alpha-hydroxysteroid 3-dehydrogenase (AKR1C2, K00089); aldo-keto reductase family 1 member C3 (AKR1C3, K04119). Genes: human AKR1C1, AKR1C2, AKR1C8, AKR1C3.
* Allopregnanolone => 5alpha-Pregnane-3alpha,20alpha-diol. Reaction R08959: 5alpha-Pregnane-3alpha,20alpha-diol + NADP+ <=> Allopregnanolone + NADPH + H+ [EC 1.1.1.149]. Catalysed by 20alpha/3alpha-hydroxysteroid dehydrogenase / dihydrodiol dehydrogenase (AKR1C1, K00212); 20alpha-hydroxysteroid dehydrogenase (K05295). Genes: human AKR1C1.
* Allopregnanolone => 5alpha-Pregnane-3alpha,17alpha-diol-20-one. Reaction R13213: Allopregnanolone + [Reduced NADPH---hemoprotein reductase] + Oxygen <=> 5alpha-Pregnane-3alpha,17alpha-diol-20-one + [Oxidized NADPH---hemoprotein reductase] + H2O [EC 1.14.14.19]. Catalysed by steroid 17alpha-monooxygenase / 17alpha-hydroxyprogesterone deacetylase (CYP17A, K00512). Genes: human CYP17A1.
* 5alpha-Pregnane-3,20-dione => 5alpha-Pregnan-20alpha-ol-3-one. Reaction R08958: 5alpha-Pregnan-20alpha-ol-3-one + NADP+ <=> 5alpha-Pregnane-3,20-dione + NADPH + H+ [EC 1.1.1.149]. Catalysed by 20alpha/3alpha-hydroxysteroid dehydrogenase / dihydrodiol dehydrogenase (AKR1C1, K00212); 20alpha-hydroxysteroid dehydrogenase (K05295). Genes: human AKR1C1.
* 5alpha-Pregnan-20alpha-ol-3-one => 5alpha-Pregnane-3alpha,20alpha-diol. Reaction R08960: 5alpha-Pregnan-20alpha-ol-3-one + NADPH + H+ <=> 5alpha-Pregnane-3alpha,20alpha-diol + NADP+ [EC 1.1.1.213]. Catalysed by 3alpha-hydroxysteroid 3-dehydrogenase (AKR1C2, K00089); aldo-keto reductase family 1 member C3 (AKR1C3, K04119). Genes: human AKR1C1, AKR1C2, AKR1C8, AKR1C3.
* 5alpha-Pregnane-3,20-dione => 5alpha-Pregnan-17alpha-ol-3,20-dione. Reaction R13212: 5alpha-Pregnane-3,20-dione + [Reduced NADPH---hemoprotein reductase] + Oxygen <=> 5alpha-Pregnan-17alpha-ol-3,20-dione + [Oxidized NADPH---hemoprotein reductase] + H2O [EC 1.14.14.19]. Catalysed by steroid 17alpha-monooxygenase / 17alpha-hydroxyprogesterone deacetylase (CYP17A, K00512). Genes: human CYP17A1.
* Progesterone => 20alpha-Hydroxy-4-pregnen-3-one. Reaction R02209: 20alpha-Hydroxy-4-pregnen-3-one + NADP+ <=> Progesterone + NADPH + H+ [EC 1.1.1.149]. Catalysed by 20alpha/3alpha-hydroxysteroid dehydrogenase / dihydrodiol dehydrogenase (AKR1C1, K00212); 20alpha-hydroxysteroid dehydrogenase (K05295). Genes: human AKR1C1.
* Progesterone => 11alpha-Hydroxyprogesterone. Reaction R02214: Progesterone + [Reduced NADPH---hemoprotein reductase] + Oxygen <=> 11alpha-Hydroxyprogesterone + [Oxidized NADPH---hemoprotein reductase] + H2O [EC 1.14.14.197]. Enzyme: 1.14.99.15 4-methoxybenzoate monooxygenase (O-demethylating).
* Progesterone <=> 5beta-Pregnane-3,20-dione. Reaction R02215: 5beta-Pregnane-3,20-dione + Acceptor <=> Progesterone + Reduced acceptor [EC 1.3.99.6]. Catalysed by 3-oxo-5-beta-steroid 4-dehydrogenase (AKR1D1, K00251). Genes: human AKR1D1.
* 5beta-Pregnane-3,20-dione => Pregnanolone. Reaction R04845: Pregnanolone + NAD+ <=> 5beta-Pregnane-3,20-dione + NADH + H+ [EC 1.1.1.50]. Catalysed by 3alpha-hydroxysteroid 3-dehydrogenase / chlordecone reductase (AKR1C4, K00037). Genes: human AKR1C4.
* Pregnanolone => Pregnanediol. Reaction R04847: Pregnanediol + NAD+ <=> Pregnanolone + NADH + H+ [EC 1.1.1.53]. Catalysed by 3alpha(or 20beta)-hydroxysteroid dehydrogenase (fabG3, K00038).
* 5beta-Pregnane-3,20-dione => Pregnanolone. Reaction R04846: Pregnanolone + NADP+ <=> 5beta-Pregnane-3,20-dione + NADPH + H+ [EC 1.1.1.50]. Catalysed by 3alpha-hydroxysteroid 3-dehydrogenase / chlordecone reductase (AKR1C4, K00037). Genes: human AKR1C4.
* Progesterone => 11beta-Hydroxyprogesterone. Reaction R02218: Progesterone + 2 Reduced ferredoxin + Oxygen + 2 H+ <=> 11beta-Hydroxyprogesterone + 2 Oxidized ferredoxin + H2O [EC 1.14.15.4]. Catalysed by steroid 11beta-monooxygenase (CYP11B1, K00497); steroid 11beta-monooxygenase / corticosterone 18-monooxygenase (CYP11B2, K07433). Genes: human CYP11B1, CYP11B2.
* 11beta-Hydroxyprogesterone => Corticosterone. Reaction R03849: 11beta-Hydroxyprogesterone + [Reduced NADPH---hemoprotein reductase] + Oxygen <=> Corticosterone + [Oxidized NADPH---hemoprotein reductase] + H2O [EC 1.14.14.16]. Catalysed by steroid 21-monooxygenase (CYP21A, K00513). Genes: human CYP21A2.
* Corticosterone => 11-Dehydrocorticosterone. Reaction R03847: Corticosterone + NAD+ <=> 11-Dehydrocorticosterone + NADH + H+ [EC 1.1.1.-]. Catalysed by corticosteroid 11-beta-dehydrogenase isozyme 2 (HSD11B2, K00071). Genes: human HSD11B2.
* Reaction R08994: 11-Dehydrocorticosterone <=> 21-Hydroxy-5beta-pregnane-3,11,20-trione.
* 21-Hydroxy-5beta-pregnane-3,11,20-trione => 3alpha,21-Dihydroxy-5beta-pregnane-11,20-dione. Reaction R04842: 3alpha,21-Dihydroxy-5beta-pregnane-11,20-dione + NAD+ <=> 21-Hydroxy-5beta-pregnane-3,11,20-trione + NADH + H+ [EC 1.1.1.50]. Catalysed by 3alpha-hydroxysteroid 3-dehydrogenase / chlordecone reductase (AKR1C4, K00037). Genes: human AKR1C4.
* 3alpha,21-Dihydroxy-5beta-pregnane-11,20-dione => 3alpha,20alpha,21-Trihydroxy-5beta-pregnan-11-one. Reaction R04844: 3alpha,20alpha,21-Trihydroxy-5beta-pregnan-11-one + NAD+ <=> 3alpha,21-Dihydroxy-5beta-pregnane-11,20-dione + NADH + H+ [EC 1.1.1.53]. Catalysed by 3alpha(or 20beta)-hydroxysteroid dehydrogenase (fabG3, K00038).
* 21-Hydroxy-5beta-pregnane-3,11,20-trione => 3alpha,21-Dihydroxy-5beta-pregnane-11,20-dione. Reaction R04843: 3alpha,21-Dihydroxy-5beta-pregnane-11,20-dione + NADP+ <=> 21-Hydroxy-5beta-pregnane-3,11,20-trione + NADPH + H+ [EC 1.1.1.50]. Catalysed by 3alpha-hydroxysteroid 3-dehydrogenase / chlordecone reductase (AKR1C4, K00037). Genes: human AKR1C4.
* Corticosterone => 11-Dehydrocorticosterone. Reaction R03848: Corticosterone + NADP+ <=> 11-Dehydrocorticosterone + NADPH + H+ [EC 1.1.1.146]. Catalysed by corticosteroid 11-beta-dehydrogenase isozyme 1 (HSD11B1, K15680). Genes: human HSD11B1, HSD11B1L.
* 11beta-Hydroxyprogesterone => 21-Deoxycortisol. Reaction R04852: 21-Deoxycortisol + [Oxidized NADPH---hemoprotein reductase] + H2O <=> 11beta-Hydroxyprogesterone + [Reduced NADPH---hemoprotein reductase] + Oxygen [EC 1.14.14.19]. Catalysed by steroid 17alpha-monooxygenase / 17alpha-hydroxyprogesterone deacetylase (CYP17A, K00512). Genes: human CYP17A1.
* Progesterone => 5beta-Pregnane-3,20-dione. Reaction R02219: Progesterone + NADPH + H+ <=> 5beta-Pregnane-3,20-dione + NADP+ [EC 1.3.1.3, 1.3.99.6]. Catalysed by 3-oxo-5-beta-steroid 4-dehydrogenase (AKR1D1, K00251). Genes: human AKR1D1.
* Dehydroepiandrosterone => Dehydroepiandrosterone sulfate. Reaction R03405: 3'-Phosphoadenylyl sulfate + Dehydroepiandrosterone <=> Adenosine 3',5'-bisphosphate + Dehydroepiandrosterone sulfate [EC 2.8.2.2]. Catalysed by alcohol sulfotransferase (SULT2B, K01015). Genes: human SULT2B1.
* Dehydroepiandrosterone sulfate => Dehydroepiandrosterone. Reaction R03404: Dehydroepiandrosterone sulfate + H2O <=> Dehydroepiandrosterone + Sulfate [EC 3.1.6.2]. Catalysed by steryl-sulfatase (STS, K01131). Genes: human STS.
* Dehydroepiandrosterone => Androstenediol. Reaction R03406: Androstenediol + NAD+ <=> Dehydroepiandrosterone + NADH + H+ [EC 1.1.1.51]. Catalysed by aldo-keto reductase family 1 member C3 (AKR1C3, K04119). Genes: human AKR1C8, AKR1C3.
* Androstenediol => Testosterone. Reaction R02499: Testosterone + H+ + NADH <=> Androstenediol + NAD+ [EC 1.1.1.145, 5.3.3.1]. Catalysed by 3beta-hydroxy-Delta5-steroid dehydrogenase / steroid Delta-isomerase (HSD3B, K00070). Genes: human HSD3B1, HSD3B2.
* Testosterone => 5beta-Dihydrotestosterone. Reaction R02498: 5beta-Dihydrotestosterone + NADP+ <=> Testosterone + NADPH + H+ [EC 1.3.1.3]. Catalysed by 3-oxo-5-beta-steroid 4-dehydrogenase (AKR1D1, K00251). Genes: human AKR1D1.
* Testosterone => 19-Hydroxytestosterone. Reaction R02501: Testosterone + [Reduced NADPH---hemoprotein reductase] + Oxygen <=> 19-Hydroxytestosterone + [Oxidized NADPH---hemoprotein reductase] + H2O [EC 1.14.14.14]. Catalysed by aromatase (CYP19A, K07434). Genes: human CYP19A1.
* 19-Hydroxytestosterone => 19-Oxotestosterone. Reaction R04761: 19-Hydroxytestosterone + [Reduced NADPH---hemoprotein reductase] + Oxygen <=> 19-Oxotestosterone + [Oxidized NADPH---hemoprotein reductase] + 2 H2O [EC 1.14.14.14]. Catalysed by aromatase (CYP19A, K07434). Genes: human CYP19A1.
* 19-Oxotestosterone => Estradiol-17beta. Reaction R03087: 19-Oxotestosterone + Oxygen + [Reduced NADPH---hemoprotein reductase] <=> Estradiol-17beta + Formate + [Oxidized NADPH---hemoprotein reductase] + H2O [EC 1.14.14.14]. Catalysed by aromatase (CYP19A, K07434). Genes: human CYP19A1.
* Estradiol-17beta => Estradiol-17beta 3-sulfate. Reaction R00535: 3'-Phosphoadenylyl sulfate + Estradiol-17beta <=> Adenosine 3',5'-bisphosphate + Estradiol-17beta 3-sulfate [EC 2.8.2.15]. Enzyme: steroid sulfotransferase.
* Estradiol-17beta <=> Estrone. Reaction R02352: Estradiol-17beta + NAD+ <=> Estrone + NADH + H+ [EC 1.1.1.51, 1.1.1.62]. Catalysed by 17beta-estradiol 17-dehydrogenase (HSD17B1, K00044); aldo-keto reductase family 1 member C3 (AKR1C3, K04119); 17beta-estradiol 17-dehydrogenase / very-long-chain 3-oxoacyl-CoA reductase (HSD17B12, KAR, K10251); 17beta-estradiol 17-dehydrogenase / 3alpha(17beta)-hydroxysteroid dehydrogenase (NAD+) (HSD17B2, K13368); 17beta-estradiol 17-dehydrogenase / all-trans-retinol dehydrogenase (NAD+) / 3alpha(17beta)-hydroxysteroid dehydrogenase (NAD+) (HSD17B6, K13369); 17beta-estradiol 17-dehydrogenase / 3alpha(17beta)-hydroxysteroid dehydrogenase (NAD+) / 3-oxoacyl-[acyl-carrier protein] reductase alpha subunit (HSD17B8, K13370); 17beta-estradiol 17-dehydrogenase / 3beta-hydroxysteroid 3-dehydrogenase (HSD17B7, K13373). Genes: human HSD17B1, AKR1C8, AKR1C3, HSD17B12, HSD17B2, HSD17B6, HSD17B8, HSD17B7; budding yeast IFA38; Arabidopsis KCR2, KCR1.
* Estrone => Estradiol-17alpha. Reaction R02347: Estradiol-17alpha + NAD+ <=> Estrone + NADH + H+ [EC 1.1.1.148]. Enzyme: estradiol 17alpha-dehydrogenase.
* Estrone => Estradiol-17alpha. Reaction R02349: Estradiol-17alpha + NADP+ <=> Estrone + NADPH + H+ [EC 1.1.1.148]. Enzyme: estradiol 17alpha-dehydrogenase.
* Estrone => 2-Hydroxyestrone. Reaction R02354: Estrone + H+ + Oxygen + NADH <=> 2-Hydroxyestrone + NAD+ + H2O [EC 1.14.14.1]. Catalysed by cytochrome P450 family 1 subfamily A1 (CYP1A1, K07408). Genes: human CYP1A1.
* 2-Hydroxyestrone => 2-Methoxyestrone. Reaction R04762: 2-Hydroxyestrone + S-Adenosyl-L-methionine <=> 2-Methoxyestrone + S-Adenosyl-L-homocysteine [EC 2.1.1.6]. Catalysed by catechol O-methyltransferase (COMT, TOMT, K00545). Genes: human TOMT, COMT, LRTOMT.
* 2-Methoxyestrone => 2-Methoxyestrone 3-sulfate. Reaction R00536: 3'-Phosphoadenylyl sulfate + 2-Methoxyestrone <=> Adenosine 3',5'-bisphosphate + 2-Methoxyestrone 3-sulfate [EC 2.8.2.15]. Enzyme: steroid sulfotransferase.
* 2-Methoxyestrone => 2-Methoxyestrone 3-glucuronide. Reaction R04353: 2-Methoxyestrone + UDP-glucuronate <=> 2-Methoxyestrone 3-glucuronide + UDP [EC 2.4.1.17]. Catalysed by glucuronosyltransferase (UGT, K00699). Genes: human UGT2B11, UGT2A1, UGT2B28, UGT1A10, UGT1A8, UGT1A7, UGT1A6, UGT1A5, UGT1A9, UGT1A4, UGT1A1, UGT1A3, UGT2A2, UGT2B4, UGT2B7, UGT2B10, UGT2B15, UGT2B17, UGT2A3.
* Estrone => 2-Hydroxyestrone. Reaction R02355: Estrone + H+ + Oxygen + NADPH <=> 2-Hydroxyestrone + NADP+ + H2O [EC 1.14.14.1]. Catalysed by cytochrome P450 family 1 subfamily A1 (CYP1A1, K07408). Genes: human CYP1A1.
* Estrone => 16alpha-Hydroxyestrone. Reaction R02356: Estrone + H+ + Oxygen + NADPH <=> 16alpha-Hydroxyestrone + NADP+ + H2O [EC 1.14.14.1, 1.14.14.-]. Catalysed by cytochrome P450 family 3 subfamily A (CYP3A, K07424); cytochrome P450 family 3 subfamily A4 (CYP3A4, K17689); cytochrome P450 family 3 subfamily A5 (CYP3A5, K17690). Genes: human CYP3A7, CYP3A4, CYP3A5, CYP3A43.
* Estrone => Estrone glucuronide. Reaction R02358: Estrone + UDP-glucuronate <=> Estrone glucuronide + UDP [EC 2.4.1.17]. Catalysed by glucuronosyltransferase (UGT, K00699). Genes: human UGT2B11, UGT2A1, UGT2B28, UGT1A10, UGT1A8, UGT1A7, UGT1A6, UGT1A5, UGT1A9, UGT1A4, UGT1A1, UGT1A3, UGT2A2, UGT2B4, UGT2B7, UGT2B10, UGT2B15, UGT2B17, UGT2A3.
* Estradiol-17beta <=> Estrone. Reaction R02353: Estradiol-17beta + NADP+ <=> Estrone + NADPH + H+ [EC 1.1.1.51, 1.1.1.62]. Catalysed by 17beta-estradiol 17-dehydrogenase (HSD17B1, K00044); aldo-keto reductase family 1 member C3 (AKR1C3, K04119); 17beta-estradiol 17-dehydrogenase / very-long-chain 3-oxoacyl-CoA reductase (HSD17B12, KAR, K10251); 17beta-estradiol 17-dehydrogenase / 3alpha(17beta)-hydroxysteroid dehydrogenase (NAD+) (HSD17B2, K13368); 17beta-estradiol 17-dehydrogenase / all-trans-retinol dehydrogenase (NAD+) / 3alpha(17beta)-hydroxysteroid dehydrogenase (NAD+) (HSD17B6, K13369); 17beta-estradiol 17-dehydrogenase / 3alpha(17beta)-hydroxysteroid dehydrogenase (NAD+) / 3-oxoacyl-[acyl-carrier protein] reductase alpha subunit (HSD17B8, K13370); 17beta-estradiol 17-dehydrogenase / 3beta-hydroxysteroid 3-dehydrogenase (HSD17B7, K13373). Genes: human HSD17B1, AKR1C8, AKR1C3, HSD17B12, HSD17B2, HSD17B6, HSD17B8, HSD17B7; budding yeast IFA38; Arabidopsis KCR2, KCR1.
* Estradiol-17beta => 6beta-Hydroxy-17beta-estradiol. Reaction R03086: Estradiol-17beta + Reduced acceptor + Oxygen <=> 6beta-Hydroxy-17beta-estradiol + Acceptor + H2O [EC 1.14.99.11]. Enzyme: 1.14.1.11 Deleted entry.
* Estradiol-17beta => 2-Hydroxyestradiol. Reaction R03088: Estradiol-17beta + H+ + Oxygen + NADH <=> 2-Hydroxyestradiol + NAD+ + H2O [EC 1.14.14.1]. Catalysed by cytochrome P450 family 1 subfamily B1 (CYP1B1, K07410). Genes: human CYP1B1.
* 2-Hydroxyestradiol => 2-Methoxy-17beta-estradiol. Reaction R04764: 2-Hydroxyestradiol + S-Adenosyl-L-methionine <=> 2-Methoxy-17beta-estradiol + S-Adenosyl-L-homocysteine [EC 2.1.1.6]. Catalysed by catechol O-methyltransferase (COMT, TOMT, K00545). Genes: human TOMT, COMT, LRTOMT.
* 2-Methoxy-17beta-estradiol => 2-Methoxyestradiol-17beta 3-sulfate. Reaction R00537: 3'-Phosphoadenylyl sulfate + 2-Methoxy-17beta-estradiol <=> Adenosine 3',5'-bisphosphate + 2-Methoxyestradiol-17beta 3-sulfate [EC 2.8.2.15]. Enzyme: steroid sulfotransferase.
* 2-Methoxy-17beta-estradiol => 2-Methoxy-estradiol-17beta 3-glucuronide. Reaction R04354: 2-Methoxy-17beta-estradiol + UDP-glucuronate <=> 2-Methoxy-estradiol-17beta 3-glucuronide + UDP [EC 2.4.1.17]. Catalysed by glucuronosyltransferase (UGT, K00699). Genes: human UGT2B11, UGT2A1, UGT2B28, UGT1A10, UGT1A8, UGT1A7, UGT1A6, UGT1A5, UGT1A9, UGT1A4, UGT1A1, UGT1A3, UGT2A2, UGT2B4, UGT2B7, UGT2B10, UGT2B15, UGT2B17, UGT2A3.
* Estradiol-17beta => Estriol. Reaction R03089: Estradiol-17beta + H+ + Oxygen + NADPH <=> Estriol + NADP+ + H2O [EC 1.14.14.1]. Catalysed by cytochrome P450 family 1 subfamily A1 (CYP1A1, K07408). Genes: human CYP1A1.
* Estriol <=> 16alpha-Hydroxyestrone. Reaction R04681: Estriol + NAD+ <=> 16alpha-Hydroxyestrone + NADH + H+ [EC 1.1.1.62]. Catalysed by 17beta-estradiol 17-dehydrogenase (HSD17B1, K00044); 17beta-estradiol 17-dehydrogenase / very-long-chain 3-oxoacyl-CoA reductase (HSD17B12, KAR, K10251); 17beta-estradiol 17-dehydrogenase / 3alpha(17beta)-hydroxysteroid dehydrogenase (NAD+) (HSD17B2, K13368); 17beta-estradiol 17-dehydrogenase / all-trans-retinol dehydrogenase (NAD+) / 3alpha(17beta)-hydroxysteroid dehydrogenase (NAD+) (HSD17B6, K13369); 17beta-estradiol 17-dehydrogenase / 3alpha(17beta)-hydroxysteroid dehydrogenase (NAD+) / 3-oxoacyl-[acyl-carrier protein] reductase alpha subunit (HSD17B8, K13370); 17beta-estradiol 17-dehydrogenase / 3beta-hydroxysteroid 3-dehydrogenase (HSD17B7, K13373). Genes: human HSD17B1, HSD17B12, HSD17B2, HSD17B6, HSD17B8, HSD17B7; budding yeast IFA38; Arabidopsis KCR2, KCR1.
* Estriol <=> 16alpha-Hydroxyestrone. Reaction R04682: Estriol + NADP+ <=> 16alpha-Hydroxyestrone + NADPH + H+ [EC 1.1.1.62]. Catalysed by 17beta-estradiol 17-dehydrogenase (HSD17B1, K00044); 17beta-estradiol 17-dehydrogenase / very-long-chain 3-oxoacyl-CoA reductase (HSD17B12, KAR, K10251); 17beta-estradiol 17-dehydrogenase / 3alpha(17beta)-hydroxysteroid dehydrogenase (NAD+) (HSD17B2, K13368); 17beta-estradiol 17-dehydrogenase / all-trans-retinol dehydrogenase (NAD+) / 3alpha(17beta)-hydroxysteroid dehydrogenase (NAD+) (HSD17B6, K13369); 17beta-estradiol 17-dehydrogenase / 3alpha(17beta)-hydroxysteroid dehydrogenase (NAD+) / 3-oxoacyl-[acyl-carrier protein] reductase alpha subunit (HSD17B8, K13370); 17beta-estradiol 17-dehydrogenase / 3beta-hydroxysteroid 3-dehydrogenase (HSD17B7, K13373). Genes: human HSD17B1, HSD17B12, HSD17B2, HSD17B6, HSD17B8, HSD17B7; budding yeast IFA38; Arabidopsis KCR2, KCR1.
* Estriol => 16-Glucuronide-estriol. Reaction R04683: UDP-glucuronate + Estriol <=> UDP + 16-Glucuronide-estriol [EC 2.4.1.17]. Catalysed by glucuronosyltransferase (UGT, K00699). Genes: human UGT2B11, UGT2A1, UGT2B28, UGT1A10, UGT1A8, UGT1A7, UGT1A6, UGT1A5, UGT1A9, UGT1A4, UGT1A1, UGT1A3, UGT2A2, UGT2B4, UGT2B7, UGT2B10, UGT2B15, UGT2B17, UGT2A3.
* Estradiol-17beta => 2-Hydroxyestradiol. Reaction R03090: Estradiol-17beta + H+ + Oxygen + NADPH <=> 2-Hydroxyestradiol + NADP+ + H2O [EC 1.14.14.1]. Catalysed by cytochrome P450 family 1 subfamily B1 (CYP1B1, K07410). Genes: human CYP1B1.
* Estradiol-17beta => Estradiol-17beta 3-glucuronide. Reaction R03091: Estradiol-17beta + UDP-glucuronate <=> Estradiol-17beta 3-glucuronide + UDP [EC 2.4.1.17]. Catalysed by glucuronosyltransferase (UGT, K00699). Genes: human UGT2B11, UGT2A1, UGT2B28, UGT1A10, UGT1A8, UGT1A7, UGT1A6, UGT1A5, UGT1A9, UGT1A4, UGT1A1, UGT1A3, UGT2A2, UGT2B4, UGT2B7, UGT2B10, UGT2B15, UGT2B17, UGT2A3.
* Testosterone => Testosterone glucuronide. Reaction R02502: Testosterone + UDP-glucuronate <=> Testosterone glucuronide + UDP [EC 2.4.1.17]. Catalysed by glucuronosyltransferase (UGT, K00699). Genes: human UGT2B11, UGT2A1, UGT2B28, UGT1A10, UGT1A8, UGT1A7, UGT1A6, UGT1A5, UGT1A9, UGT1A4, UGT1A1, UGT1A3, UGT2A2, UGT2B4, UGT2B7, UGT2B10, UGT2B15, UGT2B17, UGT2A3.
* Testosterone => 7alpha-Hydroxytestosterone. Reaction R02503: Testosterone + [Reduced NADPH---hemoprotein reductase] + Oxygen <=> 7alpha-Hydroxytestosterone + [Oxidized NADPH---hemoprotein reductase] + H2O [EC 1.14.14.1]. Enzyme: unspecific monooxygenase.
* 7alpha-Hydroxytestosterone <=> 7alpha-Hydroxyandrost-4-ene-3,17-dione. Reaction R04760: 7alpha-Hydroxytestosterone + Acceptor <=> 7alpha-Hydroxyandrost-4-ene-3,17-dione + Reduced acceptor.
* Dehydroepiandrosterone => Androstenediol. Reaction R03407: Androstenediol + NADP+ <=> Dehydroepiandrosterone + NADPH + H+ [EC 1.1.1.51]. Catalysed by aldo-keto reductase family 1 member C3 (AKR1C3, K04119). Genes: human AKR1C8, AKR1C3.
* Dehydroepiandrosterone <=> 16alpha-Hydroxydehydroepiandrosterone. Reaction R03408: Dehydroepiandrosterone + H+ + Oxygen + NADPH <=> 16alpha-Hydroxydehydroepiandrosterone + NADP+ + H2O [EC 1.14.14.1, 1.14.14.-]. Catalysed by cytochrome P450 family 1 subfamily A1 (CYP1A1, K07408); cytochrome P450 family 1 subfamily A2 (CYP1A2, K07409); cytochrome P450 family 2 subfamily B (CYP2B, K07412); cytochrome P450 family 2 subfamily C (CYP2C, K07413); cytochrome P450 family 2 subfamily D (CYP2D, K07414); cytochrome P450 family 2 subfamily E1 (CYP2E1, K07415); cytochrome P450 family 3 subfamily A (CYP3A, K07424); cytochrome P450 family 3 subfamily A4 (CYP3A4, K17689); cytochrome P450 family 3 subfamily A5 (CYP3A5, K17690); cytochrome P450 family 3 subfamily A7 (CYP3A7, K17691). Genes: human CYP1A1, CYP1A2, CYP2B6, CYP2C19, CYP2C8, CYP2C9, CYP2C18, CYP2D6, CYP2E1, CYP3A7, CYP3A4, CYP3A5, CYP3A43, CYP3A7-CYP3A51P.
* 16alpha-Hydroxydehydroepiandrosterone => 16alpha-Hydroxyandrost-4-ene-3,17-dione. Reaction R04678: 16alpha-Hydroxyandrost-4-ene-3,17-dione + H+ + NADH <=> 16alpha-Hydroxydehydroepiandrosterone + NAD+ [EC 1.1.1.145, 5.3.3.1]. Catalysed by 3beta-hydroxy-Delta5-steroid dehydrogenase / steroid Delta-isomerase (HSD3B, K00070). Genes: human HSD3B1, HSD3B2.
* Dehydroepiandrosterone => 7alpha-Hydroxydehydroepiandrosterone. Reaction R08961: Dehydroepiandrosterone + Oxygen + [Reduced NADPH---hemoprotein reductase] <=> 7alpha-Hydroxydehydroepiandrosterone + [Oxidized NADPH---hemoprotein reductase] + H2O [EC 1.14.14.23]. Catalysed by cholesterol 7alpha-monooxygenase (CYP7A1, K00489). Genes: human CYP7A1.
* Aldosterone => 11beta,21-Dihydroxy-3,20-oxo-5beta-pregnan-18-al. Reaction R03713: 11beta,21-Dihydroxy-3,20-oxo-5beta-pregnan-18-al + NADP+ <=> Aldosterone + NADPH + H+ [EC 1.3.1.3]. Catalysed by 3-oxo-5-beta-steroid 4-dehydrogenase (AKR1D1, K00251). Genes: human AKR1D1.
* 11beta,21-Dihydroxy-3,20-oxo-5beta-pregnan-18-al => 3alpha,11beta,21-Trihydroxy-20-oxo-5beta-pregnan-18-al. Reaction R04835: 3alpha,11beta,21-Trihydroxy-20-oxo-5beta-pregnan-18-al + NAD+ <=> 11beta,21-Dihydroxy-3,20-oxo-5beta-pregnan-18-al + NADH + H+ [EC 1.1.1.50]. Catalysed by 3alpha-hydroxysteroid 3-dehydrogenase / chlordecone reductase (AKR1C4, K00037). Genes: human AKR1C4.
* 11beta,21-Dihydroxy-3,20-oxo-5beta-pregnan-18-al => 3alpha,11beta,21-Trihydroxy-20-oxo-5beta-pregnan-18-al. Reaction R04836: 3alpha,11beta,21-Trihydroxy-20-oxo-5beta-pregnan-18-al + NADP+ <=> 11beta,21-Dihydroxy-3,20-oxo-5beta-pregnan-18-al + NADPH + H+ [EC 1.1.1.50]. Catalysed by 3alpha-hydroxysteroid 3-dehydrogenase / chlordecone reductase (AKR1C4, K00037). Genes: human AKR1C4.
* Reaction R08953: Aldosterone <=> Aldosterone hemiacetal. Non-enzymatic.
* Cortisone => 17alpha,21-Dihydroxy-5beta-pregnane-3,11,20-trione. Reaction R02893: 17alpha,21-Dihydroxy-5beta-pregnane-3,11,20-trione + NADP+ <=> Cortisone + NADPH + H+ [EC 1.3.1.3]. Catalysed by 3-oxo-5-beta-steroid 4-dehydrogenase (AKR1D1, K00251). Genes: human AKR1D1.
* 17alpha,21-Dihydroxy-5beta-pregnane-3,11,20-trione => Tetrahydrocortisone. Reaction R04829: Tetrahydrocortisone + NAD+ <=> 17alpha,21-Dihydroxy-5beta-pregnane-3,11,20-trione + NADH + H+ [EC 1.1.1.50]. Catalysed by 3alpha-hydroxysteroid 3-dehydrogenase / chlordecone reductase (AKR1C4, K00037). Genes: human AKR1C4.
* Tetrahydrocortisone => Cortolone. Reaction R04831: Cortolone + NAD+ <=> Tetrahydrocortisone + NADH + H+ [EC 1.1.1.53]. Catalysed by 3alpha(or 20beta)-hydroxysteroid dehydrogenase (fabG3, K00038).
* 17alpha,21-Dihydroxy-5beta-pregnane-3,11,20-trione => Tetrahydrocortisone. Reaction R04830: Tetrahydrocortisone + NADP+ <=> 17alpha,21-Dihydroxy-5beta-pregnane-3,11,20-trione + NADPH + H+ [EC 1.1.1.50]. Catalysed by 3alpha-hydroxysteroid 3-dehydrogenase / chlordecone reductase (AKR1C4, K00037). Genes: human AKR1C4.
* Estrone 3-sulfate => Estrone. Reaction R02350: 3'-Phosphoadenylyl sulfate + Estrone <=> Adenosine 3',5'-bisphosphate + Estrone 3-sulfate [EC 2.8.2.15, 2.8.2.4]. Catalysed by estrone sulfotransferase (SULT1E1, STE, K01016). Genes: human SULT1E1.
* Estrone 3-sulfate => Estrone. Reaction R03980: Estrone 3-sulfate + H2O <=> Sulfate + Estrone [EC 3.1.6.1]. Enzyme: arylsulfatase (type I).
* 11beta,21-Dihydroxy-5beta-pregnane-3,20-dione => Tetrahydrocorticosterone. Reaction R04837: Tetrahydrocorticosterone + NAD+ <=> 11beta,21-Dihydroxy-5beta-pregnane-3,20-dione + NADH + H+ [EC 1.1.1.50]. Catalysed by 3alpha-hydroxysteroid 3-dehydrogenase / chlordecone reductase (AKR1C4, K00037). Genes: human AKR1C4.
* Tetrahydrocorticosterone => 3alpha,21-Dihydroxy-5beta-pregnane-11,20-dione. Reaction R04840: Tetrahydrocorticosterone + NADP+ <=> 3alpha,21-Dihydroxy-5beta-pregnane-11,20-dione + NADPH + H+ [EC 1.1.1.146]. Catalysed by corticosteroid 11-beta-dehydrogenase isozyme 1 (HSD11B1, K15680). Genes: human HSD11B1, HSD11B1L.
* 11beta,21-Dihydroxy-5beta-pregnane-3,20-dione => Tetrahydrocorticosterone. Reaction R04838: Tetrahydrocorticosterone + NADP+ <=> 11beta,21-Dihydroxy-5beta-pregnane-3,20-dione + NADPH + H+ [EC 1.1.1.50]. Catalysed by 3alpha-hydroxysteroid 3-dehydrogenase / chlordecone reductase (AKR1C4, K00037). Genes: human AKR1C4.

Other orthologs on the map
* 17beta-estradiol 17-dehydrogenase / 3beta-hydroxysteroid 3-dehydrogenase (DHRS11, K22970) [EC 1.1.1.62, 1.1.1.270]: human DHRS11

Modules
* Steroid hormone biosynthesis, cholesterol => pregnenolone => progesterone (M00107)
* C21-Steroid hormone biosynthesis, progesterone => corticosterone/aldosterone (M00108)
* C21-Steroid hormone biosynthesis, progesterone => cortisol/cortisone (M00109)
* C19/C18-Steroid hormone biosynthesis, pregnenolone => androstenedione => estrone (M00110)
* C19-Steroid hormone biosynthesis (androgen backdoor pathway), pregnenolone => androsterone => dihydrotestosterone (M00977)
* C19-Steroid hormone biosynthesis, pregnenolone => testosterone => dihydrotestosterone (M00976)

Network elements (human)
* Cortisone reduction (N00309)
* Steroid hormone biosynthesis, progesterone to cortisol/cortisone (N00338)
* Steroid hormone biosynthesis, progesterone to aldosterone (N00339)
* Steroid hormone biosynthesis, cholesterol to pregnenolone/progesterone (N00759)
* Estrogen biosynthesis (N01540)
* Testosterone biosynthesis (N01541)
* Dihydrotestosterone biosynthesis (N01802)

Related pathways
* Steroid biosynthesis (map00100)

Cross-references
* GO: 0034754

References
* Penning TM et al. Human 3alpha-hydroxysteroid dehydrogenase isoforms (AKR1C1-AKR1C4) of the aldo-keto reductase superfamily: functional plasticity and tissue distribution reveals roles in the inactivation and formation of male and female sex hormones. Biochem J 351:67-77 (2000) doi:10.1042/bj3510067
* Tomlinson JW and Stewart PM. Cortisol metabolism and the role of 11beta-hydroxysteroid dehydrogenase. Best Pract Res Clin Endocrinol Metab 15:61-78 (2001) doi:10.1053/beem.2000.0119
* Higaki Y et al. Selective and potent inhibitors of human 20alpha-hydroxysteroid dehydrogenase (AKR1C1) that metabolizes neurosteroids derived from progesterone. Chem Biol Interact 143-144:503-13 (2003) doi:10.1016/S0009-2797(02)00206-5
* Thomas JL et al. Structure/function relationships responsible for coenzyme specificity and the isomerase activity of human type 1 3 beta-hydroxysteroid dehydrogenase/isomerase. J Biol Chem 278:35483-90 (2003) doi:10.1074/jbc.M304752200
* Cavigelli SA et al. Frequent serial fecal corticoid measures from rats reflect circadian and ovarian corticosterone rhythms. J Endocrinol 184:153-63 (2005) doi:10.1677/joe.1.05935
* Holmes MC and Seckl JR. The role of 11beta-hydroxysteroid dehydrogenases in the brain. Mol Cell Endocrinol 248:9-14 (2006) doi:10.1016/j.mce.2005.12.002
* Matsunaga T et al. Multiplicity of mammalian reductases for xenobiotic carbonyl compounds. Drug Metab Pharmacokinet 21:1-18 (2006) doi:10.2133/dmpk.21.1
* Morris DJ et al. Endogenous inhibitors (GALFs) of 11beta-hydroxysteroid dehydrogenase isoforms 1 and 2: derivatives of adrenally produced corticosterone and cortisol. J Steroid Biochem Mol Biol 104:161-8 (2007) doi:10.1016/j.jsbmb.2007.03.020
* Sanai M et al. Rat NAD+-dependent 3alpha-hydroxysteroid dehydrogenase (AKR1C17): a member of the aldo-keto reductase family highly expressed in kidney cytosol. Arch Biochem Biophys 464:122-9 (2007) doi:10.1016/j.abb.2007.04.003
* Ghayee HK and Auchus RJ. Basic concepts and recent developments in human steroid hormone biosynthesis. Rev Endocr Metab Disord 8:289-300 (2007) doi:10.1007/s11154-007-9052-2
* PubMed ids linked to this entry: 10998348, 11469811, 12604236, 12832414, 15642792, 16413106, 16547389, 17459698, 17475203, 17926129
